# The M50 Peptidase (M50-P) Family (TC 9.B.149)

Transporter Classification Database family. Class 9: Incompletely Characterized Transport Systems; subclass 9.B: Putative transport proteins.

The M50 Peptidase (S2P-M50) family includes proteins frequently of 700-800 aas in length with six N-terminal or centrally located TMSs. However, other members of the family are relatively small (300-400 aas). They are integral membrane zinc metaloprotease that cleave transmembrane domains in proteins. They are frequently encoded in gene clusters with lantibiotic biosynthetic enzymes and ABC transporters. For example, Streptomyces griseus encodes in the following order: an ABC-2 type transporter, an ABC-type ATPase (see TC#3.A.1.105.11), a S2P-M50 peptidase with a CBS domain (see 9.B.149.1.1), a lantibiotic synthesis protein and a lantibiotic dehydratase. Other M50 peptidases include Membrane Fusion Protein (MFP; TC# 8.A.1) domains or may have an MFP encoded in the same operon. Still others include ABC-type ATPase domains fused to them, indicating a close relationship with the transporter. Peptidase processing of bacteriocins is known in some cases to occur during transport, and the peptidase and transporter presumably form a complex in the membrane. Many bacteriocin-producing Gram-positive bacteria have ABC exporters that function with an essential MFP (Harley et al. 2000).